NBP35 (SGD:S000003059)
Organism: Saccharomyces cerevisiae S288C
Type: Gene Ontology causal activity model

Annotated activities:
- NBP35 has 4 iron, 4 sulfur cluster binding [PMID 17401378]
- NBP35 has ATP hydrolysis activity [PMID 26195633]
- NBP35 has iron ion binding [PMID 15728363]
- NBP35 acts in tRNA wobble uridine modification [PMID 18755837]
- NBP35 acts in iron-sulfur cluster assembly [PMID 15728363]
Other statements:
- NBP35 (contributes to ATP hydrolysis activity (input CFD1)) [PMID 26195633]
- NBP35 (located in cytoplasm) [PMID 15728363]
- NBP35 (located in nucleus) [PMID 15728363]
- NBP35 (part of cytosolic [4Fe-4S] assembly scaffold complex) [PMID 26195633]